Organism: Homo sapiens
Source: UniProt keyword, keyword

Members (4):
1. AQP2, AVP, AVPR2, WFS1

Category: Diabetes insipidus